Organism: Arabidopsis thaliana (Mouse-ear cress)

Member: E3 ubiquitin-protein ligase SGR9, amyloplastic, gene SGR9 (At5g02750), UniProt Q8GXF8, EC 2.3.2.27
  S-ubiquitinyl-[E2 ubiquitin-conjugating enzyme]-L-cysteine + [acceptor protein]-L-lysine = [E2 ubiquitin-conjugating enzyme]-L-cysteine + N(6)-ubiquitinyl-[acceptor protein]-L-lysine.
  Location: Plastid, amyloplast
  Function: E3 ubiquitin-protein ligase which accepts ubiquitin from an E2 ubiquitin-conjugating enzyme in the form of a thioester and then directly transfers the ubiquitin to targeted substrates. Modulates amyloplast dynamics and sedimentation in statocytes during inflorescence, hypocotyl and root gravitropism, probably by regulating amyloplast interaction with actin filaments (AFs) in endodermal cells.
Member: Putative E3 ubiquitin-protein ligase SINAT1, gene SINAT1 (At2g41980), UniProt P93748, EC 2.3.2.27
  S-ubiquitinyl-[E2 ubiquitin-conjugating enzyme]-L-cysteine + [acceptor protein]-L-lysine = [E2 ubiquitin-conjugating enzyme]-L-cysteine + N(6)-ubiquitinyl-[acceptor protein]-L-lysine. PMID:28351989
  Location: Endosome, multivesicular body. Cytoplasmic vesicle, autophagosome
  Evidence for the pathway: curator inference
Member: E3 ubiquitin-protein ligase SINAT2, gene SINAT2 (At3g58040), UniProt Q9M2P4, EC 2.3.2.27
  S-ubiquitinyl-[E2 ubiquitin-conjugating enzyme]-L-cysteine + [acceptor protein]-L-lysine = [E2 ubiquitin-conjugating enzyme]-L-cysteine + N(6)-ubiquitinyl-[acceptor protein]-L-lysine. PMID:28351989
  Location: Endosome, multivesicular body. Cytoplasmic vesicle, autophagosome
  Evidence for the pathway: curator inference
Member: E3 ubiquitin-protein ligase SINAT3, gene SINAT3 (At3g61790), UniProt Q84JL3, EC 2.3.2.27
  S-ubiquitinyl-[E2 ubiquitin-conjugating enzyme]-L-cysteine + [acceptor protein]-L-lysine = [E2 ubiquitin-conjugating enzyme]-L-cysteine + N(6)-ubiquitinyl-[acceptor protein]-L-lysine. PMID:32786047
  Location: Endosome, multivesicular body. Cytoplasmic vesicle, autophagosome
  Evidence for the pathway: curator inference
Member: E3 ubiquitin-protein ligase SINAT4, gene SINAT4 (At4g27880), UniProt Q9STN8, EC 2.3.2.27
  S-ubiquitinyl-[E2 ubiquitin-conjugating enzyme]-L-cysteine + [acceptor protein]-L-lysine = [E2 ubiquitin-conjugating enzyme]-L-cysteine + N(6)-ubiquitinyl-[acceptor protein]-L-lysine. PMID:32786047
  Location: Endosome, multivesicular body. Cytoplasmic vesicle, autophagosome
  Evidence for the pathway: curator inference
Member: E3 ubiquitin-protein ligase SINAT5, gene SINAT5 (At5g53360), UniProt Q8S3N1, EC 2.3.2.27
  S-ubiquitinyl-[E2 ubiquitin-conjugating enzyme]-L-cysteine + [acceptor protein]-L-lysine = [E2 ubiquitin-conjugating enzyme]-L-cysteine + N(6)-ubiquitinyl-[acceptor protein]-L-lysine. PMID:12226665
  Location: Nucleus. Cytoplasm
  Evidence for the pathway: curator inference
Member: E3 ubiquitin-protein ligase SIS3, gene SIS3 (At3g47990), UniProt Q8GYT9, EC 2.3.2.27
  S-ubiquitinyl-[E2 ubiquitin-conjugating enzyme]-L-cysteine + [acceptor protein]-L-lysine = [E2 ubiquitin-conjugating enzyme]-L-cysteine + N(6)-ubiquitinyl-[acceptor protein]-L-lysine.
  Location: Membrane; Multi-pass membrane protein
Member: F-box protein SKIP1, gene SKIP1 (At5g57900), UniProt Q9FDX1
  Location: Nucleus
  Function: Component of SCF(ASK-cullin-F-box) E3 ubiquitin ligase complexes, which may mediate the ubiquitination and subsequent proteasomal degradation of target proteins.
Member: F-box/kelch-repeat protein SKIP11, gene SKIP11 (At2g02870), UniProt Q8L736
  Location: Nucleus
  Function: Component of SCF(ASK-cullin-F-box) E3 ubiquitin ligase complexes, which may mediate the ubiquitination and subsequent proteasomal degradation of target proteins.
Member: F-box protein SKIP14, gene SKIP14 (At3g26000), UniProt Q9LU91
  Function: Component of SCF(ASK-cullin-F-box) E3 ubiquitin ligase complexes, which may mediate the ubiquitination and subsequent proteasomal degradation of target proteins.
Member: SKP1-interacting partner 15, gene SKIP15 (At1g76920), UniProt O49279
  Location: Nucleus
  Function: Component of SCF(ASK-cullin-F-box) E3 ubiquitin ligase complexes, which may mediate the ubiquitination and subsequent proteasomal degradation of target proteins.
Member: F-box protein SKIP16, gene SKIP16 (At1g06110), UniProt Q9LND7
  Function: Component of SCF(ASK-cullin-F-box) E3 ubiquitin ligase complexes, which may mediate the ubiquitination and subsequent proteasomal degradation of target proteins.
Member: F-box protein SKIP17, gene SKIP17 (At4g02740), UniProt Q0WRC9
  Location: Nucleus
  Function: Component of SCF(ASK-cullin-F-box) E3 ubiquitin ligase complexes, which may mediate the ubiquitination and subsequent proteasomal degradation of target proteins.
Member: F-box protein SKIP19, gene SKIP19 (At4g05460), UniProt Q9M0U9
  Location: Nucleus
  Function: Component of SCF(ASK-cullin-F-box) E3 ubiquitin ligase complexes, which may mediate the ubiquitination and subsequent proteasomal degradation of target proteins.
Member: F-box protein SKIP2, gene SKIP2 (At5g67250), UniProt Q9FE83
  Location: Nucleus
  Function: Component of SCF(ASK-cullin-F-box) E3 ubiquitin ligase complexes, which may mediate the ubiquitination and subsequent proteasomal degradation of target proteins.
Member: F-box/kelch-repeat protein SKIP20, gene SKIP20 (At3g59940), UniProt Q9M1Y1
  Location: Nucleus
  Function: Component of SCF(ASK-cullin-F-box) E3 ubiquitin ligase complexes, which may mediate the ubiquitination and subsequent proteasomal degradation of target proteins.
Member: F-box protein SKIP22, gene SKIP22 (At1g23780), UniProt Q9ZUB8
  Location: Nucleus
  Function: Component of SCF(ASK-cullin-F-box) E3 ubiquitin ligase complexes, which may mediate the ubiquitination and subsequent proteasomal degradation of target proteins.
Member: F-box protein SKIP23, gene SKIP23 (At2g17030), UniProt Q3EBZ2
  Location: Nucleus
  Function: Component of SCF(ASK-cullin-F-box) E3 ubiquitin ligase complexes, which may mediate the ubiquitination and subsequent proteasomal degradation of target proteins.
Member: F-box protein SKIP24, gene SKIP24 (At1g08710), UniProt Q9CAZ0
  Function: Component of SCF(ASK-cullin-F-box) E3 ubiquitin ligase complexes, which may mediate the ubiquitination and subsequent proteasomal degradation of target proteins.
Member: F-box/kelch-repeat protein SKIP25, gene SKIP25 (At1g31350), UniProt Q8GX29
  Location: Nucleus
  Function: Component of SCF(ASK-cullin-F-box) E3 ubiquitin ligase complexes, which may mediate the ubiquitination and subsequent proteasomal degradation of target proteins.
Member: F-box protein SKIP27, gene SKIP27 (At4g21510), UniProt O65416
  Location: Nucleus
  Function: Component of SCF(ASK-cullin-F-box) E3 ubiquitin ligase complexes, which may mediate the ubiquitination and subsequent proteasomal degradation of target proteins.
Member: F-box protein SKIP28, gene SKIP28 (At2g01620), UniProt Q9ZU90
  Function: Component of SCF(ASK-cullin-F-box) E3 ubiquitin ligase complexes, which may mediate the ubiquitination and subsequent proteasomal degradation of target proteins (By similarity). Required during the endosperm development in embryos.
Member: F-box protein SKIP3, gene SKIP3 (At2g02350), UniProt Q9FV02
Member: F-box/kelch-repeat protein SKIP30, gene SKIP30 (At3g63220), UniProt Q9M1W7
  Function: Component of SCF(ASK-cullin-F-box) E3 ubiquitin ligase complexes, which may mediate the ubiquitination and subsequent proteasomal degradation of target proteins.
Member: F-box protein SKIP31, gene SKIP31 (At5g45360), UniProt Q9FHK0
  Function: Component of SCF(ASK-cullin-F-box) E3 ubiquitin ligase complexes, which may mediate the ubiquitination and subsequent proteasomal degradation of target proteins.
Member: F-box protein 7, gene SKIP32 (At1g21760), UniProt Q9XI00
  Location: Nucleus. Mitochondrion
  Function: Component of SCF(ASK-cullin-F-box) E3 ubiquitin ligase complexes, which may mediate the ubiquitination and subsequent proteasomal degradation of target proteins (By similarity). Required for efficient protein synthesis during temperature stress conditions.
Member: F-box/kelch-repeat protein SKIP4, gene SKIP4 (At3g61350), UniProt Q9M2C9
Member: F-box protein SKIP5, gene SKIP5 (At3g54480), UniProt Q94FT2
Member: F-box/kelch-repeat protein SKIP6, gene SKIP6 (At2g21950), UniProt Q9SJ04
Member: F-box protein SKIP8, gene SKIP8 (At4g10925), UniProt Q93YV9
  Function: Component of SCF(ASK-cullin-F-box) E3 ubiquitin ligase complexes, which may mediate the ubiquitination and subsequent proteasomal degradation of target proteins.
Member: SKP1-like protein 1A, gene SKP1A (At1g75950), UniProt Q39255
  Location: Nucleus. Cytoplasm, cytoskeleton, spindle. Cytoplasm, cytoskeleton, phragmoplast
  Function: Involved in ubiquitination and subsequent proteasomal degradation of target proteins. Together with CUL1, RBX1 and a F-box protein, it forms a SCF E3 ubiquitin ligase complex. The functional specificity of this complex depends on the type of F-box protein. In the SCF complex, it serves as an adapter that links the F-box protein to CUL1. SCF(UFO) is required for vegetative and floral organ development as well as for male gametogenesis. SCF(TIR1) is involved in auxin signaling pathway. SCF(COI1) regulates responses to jasmonates. SCF(EID1) and SCF(AFR) are implicated in phytochrome A light signaling. SCF(ADO1), SCF(ADO2), SCF(ADO3) are related to the circadian clock. SCF(ORE9) seems to be involved in senescence. SCF(EBF1/EBF2) may regulate ethylene signaling. Plays a role during embryogenesis and early postembryonic development, especially during cell elongation and division. Contributes to the correct chromosome segregation during tetrad formation.
Member: SKP1-like protein 1B, gene SKP1B (At5g42190), UniProt Q9FHW7
  Location: Nucleus
  Function: Involved in ubiquitination and subsequent proteasomal degradation of target proteins. Together with CUL1, RBX1 and a F-box protein, it forms a SCF E3 ubiquitin ligase complex. The functional specificity of this complex depends on the type of F-box protein. In the SCF complex, it serves as an adapter that links the F-box protein to CUL1. SCF(UFO) is required for vegetative and floral organ development as well as for male gametogenesis. SCF(TIR1) is involved in auxin signaling pathway. SCF(COI1) regulates responses to jasmonates. SCF(EID1) and SCF(AFR) are implicated in phytochrome A light signaling. SCF(ADO1), SCF(ADO2), SCF(ADO3) are related to the circadian clock. SCF(ORE9) seems to be involved in senescence. SCF(EBF1/EBF2) may regulate ethylene signaling. Plays a role during embryogenesis and early postembryonic development, especially during cell elongation and division. Contributes to the correct chromosome segregation during tetrad formation.
Member: F-box protein SKP2A, gene SKP2A (At1g21410), UniProt Q9LPL4
  Location: Nucleus
  Function: Component of SCF(SKP2A) E3 ubiquitin ligase complexes, which mediate the ubiquitination and subsequent proteasomal degradation of target proteins (including cell cycle repressors). Acts as an auxin receptor; one active auxin is indole-3-acetate. Regulates the stability of the transcription factors E2FC and DPB, repressors of cell proliferation. Confers increase tolerance to osmotic stress by promoting cell division, especially in meristems. Promotes the formation of lateral root primordia.
Member: F-box protein SNE, gene SNE (At5g48170), UniProt Q9LUB6
  Location: Nucleus
  Function: Essential component of a SCF-type E3 ligase complex that positively regulates the gibberellin signaling pathway. Upon gibberellin treatment, such complex probably mediates the ubiquitination and subsequent degradation of DELLA proteins (GAI, RGA and RGL2), some repressors of the gibberellin pathway, leading to activate the pathway. Can partially complement the absence of GID2/SLY1.
Member: E3 ubiquitin-protein ligase SP1, gene SP1 (At1g63900/At1g63890), UniProt Q8L7N4, EC 2.3.2.27
  S-ubiquitinyl-[E2 ubiquitin-conjugating enzyme]-L-cysteine + [acceptor protein]-L-lysine = [E2 ubiquitin-conjugating enzyme]-L-cysteine + N(6)-ubiquitinyl-[acceptor protein]-L-lysine.
  Location: Plastid, chloroplast outer membrane; Multi-pass membrane protein
  Function: E3 ubiquitin-protein ligase involved in the regulation of protein import in the chloroplast. Associates with TOC complexes and mediates ubiquitination of TOC components, promoting their degradation via the ubiquitin-proteasome system (UPS). Plays a role in the reorganization of the TOC machinery. Involved in a mechanism that regulates plastid biogenesis via UPS (PubMed:23118188). In collaboration with CDC48A and P39/SP2, mediates translocalization of ubiquitinated proteins from the chloroplast outer envelope membrane (OEM) for degradation by the 26S proteasome in the cytosol, thus contributing to chloroplast-associated protein degradation (CHLORAD) (PubMed:30792274). Promotes stress tolerance by depleting the chloroplast protein import apparatus, which limits photosystem assembly and the potential for reactive oxygen species (ROS) formation (PubMed:26387714, PubMed:30792274). May act as negative regulator of programmed cell death (PCD) during biotic stress (PubMed:20972793).
  Evidence for the pathway: curator inference
Member: E3 ubiquitin-protein ligase SPL1, gene SPL1 (At1g59560), UniProt Q94HV7, EC 2.3.2.27
  S-ubiquitinyl-[E2 ubiquitin-conjugating enzyme]-L-cysteine + [acceptor protein]-L-lysine = [E2 ubiquitin-conjugating enzyme]-L-cysteine + N(6)-ubiquitinyl-[acceptor protein]-L-lysine.
  Location: Plastid, chloroplast outer membrane; Multi-pass membrane protein
  Function: Possesses E3 ubiquitin-protein ligase activity.
Member: E3 ubiquitin-protein ligase SPL2, gene SPL2 (At1g54150), UniProt Q9SYH3, EC 2.3.2.27
  S-ubiquitinyl-[E2 ubiquitin-conjugating enzyme]-L-cysteine + [acceptor protein]-L-lysine = [E2 ubiquitin-conjugating enzyme]-L-cysteine + N(6)-ubiquitinyl-[acceptor protein]-L-lysine.
  Location: Plastid, chloroplast outer membrane; Multi-pass membrane protein
Member: BTB/POZ domain-containing protein SR1IP1, gene SR1IP1 (At5g67385), UniProt Q66GP0
  Function: Acts as a substrate-specific adapter of an E3 ubiquitin-protein ligase complex (CUL3-RBX1-BTB) which mediates the ubiquitination and subsequent proteasomal degradation of target proteins (Probable). Involved in disease resistance. Acts as a substrate adapter that recruits CAMTA3/SR1 for ubiquitination and degradation during pathogen infection. Acts as a positive regulator of plant defense by removing the defense suppressor CAMTA3/SR1 (PubMed:24528504).
  Evidence for the pathway: curator inference
Member: Probable E3 ubiquitin ligase SUD1, gene SUD1 (At4g34100), UniProt F4JKK0, EC 2.3.2.27
  S-ubiquitinyl-[E2 ubiquitin-conjugating enzyme]-L-cysteine + [acceptor protein]-L-lysine = [E2 ubiquitin-conjugating enzyme]-L-cysteine + N(6)-ubiquitinyl-[acceptor protein]-L-lysine.
  Location: Membrane; Multi-pass membrane protein
Member: THO complex subunit 6, gene THO6 (At2g19430), UniProt Q8L4M1
  Location: Nucleus
  Function: Acts as a component of the THO subcomplex of the TREX complex which is thought to couple mRNA transcription, processing and nuclear export.
  Function: Component of the CUL4-RBX1-DDB1-DWA1/DWA2 E3 ubiquitin-protein ligase complex that acts as a negative regulator in abscisic acid (ABA) signaling. May function as the substrate recognition module within this complex leading to ABI5 degradation. Functionally redundant with DWA2.
Member: Protein TRANSPORT INHIBITOR RESPONSE 1, gene TIR1 (At3g62980), UniProt Q570C0
  Location: Nucleus
  Function: Auxin receptor that mediates Aux/IAA proteins proteasomal degradation and auxin-regulated transcription. The SCF(TIR1) E3 ubiquitin ligase complex is involved in auxin-mediated signaling pathway that regulate root and hypocotyl growth, lateral root formation, cell elongation, and gravitropism. Appears to allow pericycle cells to overcome G2 arrest prior to lateral root development. Plays a role in ethylene signaling in roots. Confers sensitivity to the virulent bacterial pathogen P.syringae.
Member: Tubby-like F-box protein 10, gene TULP10 (At1g25280), UniProt Q9FRH7
  Location: Nucleus
  Function: Component of SCF(ASK-cullin-F-box) E3 ubiquitin ligase complexes, which may mediate the ubiquitination and subsequent proteasomal degradation of target proteins.
  Evidence for the pathway: curator inference
Member: Tubby-like F-box protein 9, gene TULP9 (At3g06380), UniProt Q9SQU1
  Function: Component of SCF(ASK-cullin-F-box) E3 ubiquitin ligase complexes, which may mediate the ubiquitination and subsequent proteasomal degradation of target proteins. Confers sensitivity to ABA during seed germination and early seedling development.
Member: Ubiquitin-activating enzyme E1 1, gene UBA1 (At2g30110), UniProt P93028, EC 6.2.1.45
  ATP + ubiquitin + [E1 ubiquitin-activating enzyme]-L-cysteine = AMP + diphosphate + S-ubiquitinyl-[E1 ubiquitin-activating enzyme]-L-cysteine. PMID:9076989
  Evidence for the pathway: experimental (PMID:9076989)
Member: Ubiquitin-activating enzyme E1 2, gene UBA2 (At5g06460), UniProt P92974, EC 6.2.1.45
  ATP + ubiquitin + [E1 ubiquitin-activating enzyme]-L-cysteine = AMP + diphosphate + S-ubiquitinyl-[E1 ubiquitin-activating enzyme]-L-cysteine. PMID:9076989
  Evidence for the pathway: experimental (PMID:9076989)
Member: Ubiquitin-conjugating enzyme E2 1, gene UBC1 (At1g14400), UniProt P25865, EC 2.3.2.23
  S-ubiquitinyl-[E1 ubiquitin-activating enzyme]-L-cysteine + [E2 ubiquitin-conjugating enzyme]-L-cysteine = [E1 ubiquitin-activating enzyme]-L-cysteine + S-ubiquitinyl-[E2 ubiquitin-conjugating enzyme]-L-cysteine.
  Evidence for the pathway: by sequence model
Member: Ubiquitin-conjugating enzyme E2 10, gene UBC10 (At5g53300), UniProt P35133, EC 2.3.2.23
  S-ubiquitinyl-[E1 ubiquitin-activating enzyme]-L-cysteine + [E2 ubiquitin-conjugating enzyme]-L-cysteine = [E1 ubiquitin-activating enzyme]-L-cysteine + S-ubiquitinyl-[E2 ubiquitin-conjugating enzyme]-L-cysteine.
  Function: Accepts the ubiquitin from the E1 complex and catalyzes its covalent attachment to other proteins. Mediates the selective degradation of short-lived and abnormal proteins.
  Evidence for the pathway: by sequence model
Member: Ubiquitin-conjugating enzyme E2 11, gene UBC11 (At3g08690), UniProt P35134, EC 2.3.2.23
  S-ubiquitinyl-[E1 ubiquitin-activating enzyme]-L-cysteine + [E2 ubiquitin-conjugating enzyme]-L-cysteine = [E1 ubiquitin-activating enzyme]-L-cysteine + S-ubiquitinyl-[E2 ubiquitin-conjugating enzyme]-L-cysteine.
  Function: Accepts the ubiquitin from the E1 complex and catalyzes its covalent attachment to other proteins. Mediates the selective degradation of short-lived and abnormal proteins.
  Evidence for the pathway: by sequence model
Member: Probable ubiquitin-conjugating enzyme E2 12, gene UBC12 (At3g08700), UniProt Q9C9Y7, EC 2.3.2.23
  S-ubiquitinyl-[E1 ubiquitin-activating enzyme]-L-cysteine + [E2 ubiquitin-conjugating enzyme]-L-cysteine = [E1 ubiquitin-activating enzyme]-L-cysteine + S-ubiquitinyl-[E2 ubiquitin-conjugating enzyme]-L-cysteine.
  Evidence for the pathway: by sequence model
Member: Ubiquitin-conjugating enzyme E2 13, gene UBC13 (At3g46460), UniProt Q42541, EC 2.3.2.23
  S-ubiquitinyl-[E1 ubiquitin-activating enzyme]-L-cysteine + [E2 ubiquitin-conjugating enzyme]-L-cysteine = [E1 ubiquitin-activating enzyme]-L-cysteine + S-ubiquitinyl-[E2 ubiquitin-conjugating enzyme]-L-cysteine.
  Function: Accepts the ubiquitin from the E1 complex and catalyzes its covalent attachment to other proteins. Involved in the formation of multiubiquitin chains. Signal the protein for selective degradation.
  Evidence for the pathway: by sequence model
Member: Ubiquitin-conjugating enzyme E2 14, gene UBC14 (At3g55380), UniProt P42747, EC 2.3.2.23
  S-ubiquitinyl-[E1 ubiquitin-activating enzyme]-L-cysteine + [E2 ubiquitin-conjugating enzyme]-L-cysteine = [E1 ubiquitin-activating enzyme]-L-cysteine + S-ubiquitinyl-[E2 ubiquitin-conjugating enzyme]-L-cysteine.
  Evidence for the pathway: by sequence model
Member: Ubiquitin-conjugating enzyme 15, gene UBC15 (At1g45050), UniProt P42743, EC 2.3.2.23
  S-ubiquitinyl-[E1 ubiquitin-activating enzyme]-L-cysteine + [E2 ubiquitin-conjugating enzyme]-L-cysteine = [E1 ubiquitin-activating enzyme]-L-cysteine + S-ubiquitinyl-[E2 ubiquitin-conjugating enzyme]-L-cysteine.
  Evidence for the pathway: by sequence model
Member: Probable ubiquitin-conjugating enzyme E2 16, gene UBC16 (At1g75440), UniProt Q9FWT2, EC 2.3.2.23
  S-ubiquitinyl-[E1 ubiquitin-activating enzyme]-L-cysteine + [E2 ubiquitin-conjugating enzyme]-L-cysteine = [E1 ubiquitin-activating enzyme]-L-cysteine + S-ubiquitinyl-[E2 ubiquitin-conjugating enzyme]-L-cysteine.
  Evidence for the pathway: by sequence model
Member: Probable ubiquitin-conjugating enzyme E2 17, gene UBC17 (At4g36410), UniProt O23239, EC 2.3.2.23
  S-ubiquitinyl-[E1 ubiquitin-activating enzyme]-L-cysteine + [E2 ubiquitin-conjugating enzyme]-L-cysteine = [E1 ubiquitin-activating enzyme]-L-cysteine + S-ubiquitinyl-[E2 ubiquitin-conjugating enzyme]-L-cysteine.
  Function: Accepts the ubiquitin from the E1 complex and catalyzes its covalent attachment to other proteins.
  Evidence for the pathway: by sequence model
Member: Probable ubiquitin-conjugating enzyme E2 18, gene UBC18 (At5g42990), UniProt Q9FMM0, EC 2.3.2.23
  S-ubiquitinyl-[E1 ubiquitin-activating enzyme]-L-cysteine + [E2 ubiquitin-conjugating enzyme]-L-cysteine = [E1 ubiquitin-activating enzyme]-L-cysteine + S-ubiquitinyl-[E2 ubiquitin-conjugating enzyme]-L-cysteine.
  Evidence for the pathway: by sequence model
Member: Ubiquitin-conjugating enzyme E2 19, gene UBC19 (At3g20060), UniProt Q9LJZ5, EC 2.3.2.23
  S-ubiquitinyl-[E1 ubiquitin-activating enzyme]-L-cysteine + [E2 ubiquitin-conjugating enzyme]-L-cysteine = [E1 ubiquitin-activating enzyme]-L-cysteine + S-ubiquitinyl-[E2 ubiquitin-conjugating enzyme]-L-cysteine.
  Location: Cytoplasm. Nucleus
  Function: Accepts the ubiquitin from the E1 complex and catalyzes its covalent attachment to other proteins (PubMed:12427990). Part of the anaphase-promoting complex (APC) (PubMed:12427990). May have a key function during cell cycle and be involved in cyclin B1 degradation (PubMed:12427990). Triggers OR ubiquitination that mediates its subsequent nuclear localization (PubMed:34405771). Involved in the repression of early light-induced proteins (ELIPs, e.g. ELIP1 and ELIP2) expression, probably via OR nuclear relocalization (PubMed:34405771).
  Evidence for the pathway: by sequence model
Member: Ubiquitin-conjugating enzyme E2 2, gene UBC2 (At2g02760), UniProt P42745, EC 2.3.2.23
  S-ubiquitinyl-[E1 ubiquitin-activating enzyme]-L-cysteine + [E2 ubiquitin-conjugating enzyme]-L-cysteine = [E1 ubiquitin-activating enzyme]-L-cysteine + S-ubiquitinyl-[E2 ubiquitin-conjugating enzyme]-L-cysteine.
  Function: Accepts the ubiquitin from the E1 complex and catalyzes its covalent attachment to other proteins.
  Evidence for the pathway: by sequence model
Member: Ubiquitin-conjugating enzyme E2 20, gene UBC20 (At1g50490), UniProt Q8L7T3, EC 2.3.2.23
  S-ubiquitinyl-[E1 ubiquitin-activating enzyme]-L-cysteine + [E2 ubiquitin-conjugating enzyme]-L-cysteine = [E1 ubiquitin-activating enzyme]-L-cysteine + S-ubiquitinyl-[E2 ubiquitin-conjugating enzyme]-L-cysteine.
  Function: Accepts the ubiquitin from the E1 complex and catalyzes its covalent attachment to other proteins.
  Evidence for the pathway: by sequence model
Member: Ubiquitin-conjugating enzyme E2 22, gene UBC22 (At5g05080), UniProt Q9FF66, EC 2.3.2.23
  S-ubiquitinyl-[E1 ubiquitin-activating enzyme]-L-cysteine + [E2 ubiquitin-conjugating enzyme]-L-cysteine = [E1 ubiquitin-activating enzyme]-L-cysteine + S-ubiquitinyl-[E2 ubiquitin-conjugating enzyme]-L-cysteine.
  Function: Accepts the ubiquitin from the E1 complex and catalyzes its covalent attachment to other proteins.
  Evidence for the pathway: by sequence model
Member: Probable ubiquitin-conjugating enzyme E2 23, gene UBC23 (At2g16920), UniProt Q9ZVX1, EC 2.3.2.23
  S-ubiquitinyl-[E1 ubiquitin-activating enzyme]-L-cysteine + [E2 ubiquitin-conjugating enzyme]-L-cysteine = [E1 ubiquitin-activating enzyme]-L-cysteine + S-ubiquitinyl-[E2 ubiquitin-conjugating enzyme]-L-cysteine.
  Evidence for the pathway: by sequence model
Member: Probable ubiquitin-conjugating enzyme E2 24, gene UBC24 (At2g33770), UniProt Q8VY10, EC 2.3.2.23
  S-ubiquitinyl-[E1 ubiquitin-activating enzyme]-L-cysteine + [E2 ubiquitin-conjugating enzyme]-L-cysteine = [E1 ubiquitin-activating enzyme]-L-cysteine + S-ubiquitinyl-[E2 ubiquitin-conjugating enzyme]-L-cysteine.
  Location: Golgi apparatus membrane. Endoplasmic reticulum membrane
  Evidence for the pathway: by sequence model
Member: Probable ubiquitin-conjugating enzyme E2 25, gene UBC25 (At3g15355), UniProt Q9LUQ5, EC 2.3.2.23
  S-ubiquitinyl-[E1 ubiquitin-activating enzyme]-L-cysteine + [E2 ubiquitin-conjugating enzyme]-L-cysteine = [E1 ubiquitin-activating enzyme]-L-cysteine + S-ubiquitinyl-[E2 ubiquitin-conjugating enzyme]-L-cysteine.
  Evidence for the pathway: by sequence model
Member: Probable ubiquitin-conjugating enzyme E2 26, gene UBC26 (At1g53025), UniProt Q8GY87, EC 2.3.2.23
  S-ubiquitinyl-[E1 ubiquitin-activating enzyme]-L-cysteine + [E2 ubiquitin-conjugating enzyme]-L-cysteine = [E1 ubiquitin-activating enzyme]-L-cysteine + S-ubiquitinyl-[E2 ubiquitin-conjugating enzyme]-L-cysteine.
  Evidence for the pathway: by sequence model
Member: Ubiquitin-conjugating enzyme E2 27, gene UBC27 (At5g50870), UniProt Q9FI61, EC 2.3.2.23
  S-ubiquitinyl-[E1 ubiquitin-activating enzyme]-L-cysteine + [E2 ubiquitin-conjugating enzyme]-L-cysteine = [E1 ubiquitin-activating enzyme]-L-cysteine + S-ubiquitinyl-[E2 ubiquitin-conjugating enzyme]-L-cysteine.
  Evidence for the pathway: by sequence model
Member: Ubiquitin-conjugating enzyme E2 28, gene UBC28 (At1g64230), UniProt Q94F47, EC 2.3.2.23
  S-ubiquitinyl-[E1 ubiquitin-activating enzyme]-L-cysteine + [E2 ubiquitin-conjugating enzyme]-L-cysteine = [E1 ubiquitin-activating enzyme]-L-cysteine + S-ubiquitinyl-[E2 ubiquitin-conjugating enzyme]-L-cysteine.
  Function: Accepts the ubiquitin from the E1 complex and catalyzes its covalent attachment to other proteins.
  Evidence for the pathway: by sequence model
Member: Ubiquitin-conjugating enzyme E2 29, gene UBC29 (At2g16740), UniProt Q9SLE4, EC 2.3.2.23
  S-ubiquitinyl-[E1 ubiquitin-activating enzyme]-L-cysteine + [E2 ubiquitin-conjugating enzyme]-L-cysteine = [E1 ubiquitin-activating enzyme]-L-cysteine + S-ubiquitinyl-[E2 ubiquitin-conjugating enzyme]-L-cysteine.
  Function: Accepts the ubiquitin from the E1 complex and catalyzes its covalent attachment to other proteins.
  Evidence for the pathway: by sequence model
Member: Ubiquitin-conjugating enzyme E2 3, gene UBC3 (At5g62540), UniProt P42746, EC 2.3.2.23
  S-ubiquitinyl-[E1 ubiquitin-activating enzyme]-L-cysteine + [E2 ubiquitin-conjugating enzyme]-L-cysteine = [E1 ubiquitin-activating enzyme]-L-cysteine + S-ubiquitinyl-[E2 ubiquitin-conjugating enzyme]-L-cysteine.
  Function: Accepts the ubiquitin from the E1 complex and catalyzes its covalent attachment to other proteins.
  Evidence for the pathway: by sequence model
Member: Ubiquitin-conjugating enzyme E2 30, gene UBC30 (At5g56150), UniProt Q9FKT3, EC 2.3.2.23
  S-ubiquitinyl-[E1 ubiquitin-activating enzyme]-L-cysteine + [E2 ubiquitin-conjugating enzyme]-L-cysteine = [E1 ubiquitin-activating enzyme]-L-cysteine + S-ubiquitinyl-[E2 ubiquitin-conjugating enzyme]-L-cysteine.
  Evidence for the pathway: by sequence model
Member: Probable ubiquitin-conjugating enzyme E2 31, gene UBC31 (At1g36340), UniProt Q9C8X7, EC 2.3.2.23
  S-ubiquitinyl-[E1 ubiquitin-activating enzyme]-L-cysteine + [E2 ubiquitin-conjugating enzyme]-L-cysteine = [E1 ubiquitin-activating enzyme]-L-cysteine + S-ubiquitinyl-[E2 ubiquitin-conjugating enzyme]-L-cysteine.
  Evidence for the pathway: by sequence model
Member: Ubiquitin-conjugating enzyme E2 32, gene UBC32 (At3g17000), UniProt Q9LSP7, EC 2.3.2.23
  S-ubiquitinyl-[E1 ubiquitin-activating enzyme]-L-cysteine + [E2 ubiquitin-conjugating enzyme]-L-cysteine = [E1 ubiquitin-activating enzyme]-L-cysteine + S-ubiquitinyl-[E2 ubiquitin-conjugating enzyme]-L-cysteine.
  Location: Membrane; Single-pass membrane protein
  Function: Accepts the ubiquitin from the E1 complex and catalyzes its covalent attachment to other proteins.
  Evidence for the pathway: by sequence model
Member: Probable ubiquitin-conjugating enzyme E2 33, gene UBC33 (At5g50430), UniProt Q9FK29, EC 2.3.2.23
  S-ubiquitinyl-[E1 ubiquitin-activating enzyme]-L-cysteine + [E2 ubiquitin-conjugating enzyme]-L-cysteine = [E1 ubiquitin-activating enzyme]-L-cysteine + S-ubiquitinyl-[E2 ubiquitin-conjugating enzyme]-L-cysteine.
  Location: Membrane; Single-pass membrane protein
  Evidence for the pathway: by sequence model
Member: Ubiquitin-conjugating enzyme E2 34, gene UBC34 (At1g17280), UniProt Q9SHI7, EC 2.3.2.23
  S-ubiquitinyl-[E1 ubiquitin-activating enzyme]-L-cysteine + [E2 ubiquitin-conjugating enzyme]-L-cysteine = [E1 ubiquitin-activating enzyme]-L-cysteine + S-ubiquitinyl-[E2 ubiquitin-conjugating enzyme]-L-cysteine.
  Location: Membrane; Single-pass membrane protein
  Evidence for the pathway: by sequence model
Member: Ubiquitin-conjugating enzyme E2 35, gene UBC35 (At1g78870), UniProt Q94A97, EC 2.3.2.23
  S-ubiquitinyl-[E1 ubiquitin-activating enzyme]-L-cysteine + [E2 ubiquitin-conjugating enzyme]-L-cysteine = [E1 ubiquitin-activating enzyme]-L-cysteine + S-ubiquitinyl-[E2 ubiquitin-conjugating enzyme]-L-cysteine.
  Function: Catalyzes the synthesis of non-canonical poly-ubiquitin chains that are linked through 'Lys-63'. This type of poly-ubiquitination does not lead to protein degradation by the proteasome. Mediates transcriptional activation of target genes. Required for postreplication repair of UV-damaged DNA and for adapting root developmental programs to suboptimal availability of iron.
  Evidence for the pathway: by sequence model
Member: Ubiquitin-conjugating enzyme E2 36, gene UBC36 (At1g16890), UniProt Q9FZ48, EC 2.3.2.23
  S-ubiquitinyl-[E1 ubiquitin-activating enzyme]-L-cysteine + [E2 ubiquitin-conjugating enzyme]-L-cysteine = [E1 ubiquitin-activating enzyme]-L-cysteine + S-ubiquitinyl-[E2 ubiquitin-conjugating enzyme]-L-cysteine.
  Evidence for the pathway: by sequence model
Member: Probable ubiquitin-conjugating enzyme E2 37, gene UBC37 (At3g24515), UniProt Q941B6, EC 2.3.2.23
  S-ubiquitinyl-[E1 ubiquitin-activating enzyme]-L-cysteine + [E2 ubiquitin-conjugating enzyme]-L-cysteine = [E1 ubiquitin-activating enzyme]-L-cysteine + S-ubiquitinyl-[E2 ubiquitin-conjugating enzyme]-L-cysteine.
  Function: Accepts the ubiquitin from the E1 complex and catalyzes its covalent attachment to other proteins.
  Evidence for the pathway: by sequence model
Member: Putative ubiquitin-conjugating enzyme E2 38, gene UBC38 (At1g53020), UniProt Q9C918, EC 2.3.2.23
  S-ubiquitinyl-[E1 ubiquitin-activating enzyme]-L-cysteine + [E2 ubiquitin-conjugating enzyme]-L-cysteine = [E1 ubiquitin-activating enzyme]-L-cysteine + S-ubiquitinyl-[E2 ubiquitin-conjugating enzyme]-L-cysteine.
  Evidence for the pathway: by sequence model
Member: Putative ubiquitin-conjugating enzyme E2 39, gene UBC39 (At1g53023), UniProt F4HPP7, EC 2.3.2.23
  S-ubiquitinyl-[E1 ubiquitin-activating enzyme]-L-cysteine + [E2 ubiquitin-conjugating enzyme]-L-cysteine = [E1 ubiquitin-activating enzyme]-L-cysteine + S-ubiquitinyl-[E2 ubiquitin-conjugating enzyme]-L-cysteine.
  Evidence for the pathway: by sequence model
Member: Ubiquitin-conjugating enzyme E2 4, gene UBC4 (At5g41340), UniProt P42748, EC 2.3.2.23
  S-ubiquitinyl-[E1 ubiquitin-activating enzyme]-L-cysteine + [E2 ubiquitin-conjugating enzyme]-L-cysteine = [E1 ubiquitin-activating enzyme]-L-cysteine + S-ubiquitinyl-[E2 ubiquitin-conjugating enzyme]-L-cysteine.
  Function: Accepts the ubiquitin from the E1 complex and catalyzes its covalent attachment to other proteins.
  Evidence for the pathway: by sequence model
Member: Ubiquitin-conjugating enzyme E2 5, gene UBC5 (At1g63800), UniProt P42749, EC 2.3.2.23
  S-ubiquitinyl-[E1 ubiquitin-activating enzyme]-L-cysteine + [E2 ubiquitin-conjugating enzyme]-L-cysteine = [E1 ubiquitin-activating enzyme]-L-cysteine + S-ubiquitinyl-[E2 ubiquitin-conjugating enzyme]-L-cysteine.
  Function: Accepts the ubiquitin from the E1 complex and catalyzes its covalent attachment to other proteins.
  Evidence for the pathway: by sequence model
Member: Ubiquitin-conjugating enzyme E2 6, gene UBC6 (At2g46030), UniProt P42750, EC 2.3.2.23
  S-ubiquitinyl-[E1 ubiquitin-activating enzyme]-L-cysteine + [E2 ubiquitin-conjugating enzyme]-L-cysteine = [E1 ubiquitin-activating enzyme]-L-cysteine + S-ubiquitinyl-[E2 ubiquitin-conjugating enzyme]-L-cysteine.
  Function: Accepts the ubiquitin from the E1 complex and catalyzes its covalent attachment to other proteins.
  Evidence for the pathway: by sequence model
Member: Ubiquitin-conjugating enzyme E2 7, gene UBC7 (At5g59300), UniProt Q42540, EC 2.3.2.23
  S-ubiquitinyl-[E1 ubiquitin-activating enzyme]-L-cysteine + [E2 ubiquitin-conjugating enzyme]-L-cysteine = [E1 ubiquitin-activating enzyme]-L-cysteine + S-ubiquitinyl-[E2 ubiquitin-conjugating enzyme]-L-cysteine.
  Function: Accepts the ubiquitin from the E1 complex and catalyzes its covalent attachment to other proteins. Involved in the formation of multiubiquitin chains. Signal the protein for selective degradation.
  Evidence for the pathway: by sequence model
Member: Ubiquitin-conjugating enzyme E2 8, gene UBC8 (At5g41700), UniProt P35131, EC 2.3.2.23
  S-ubiquitinyl-[E1 ubiquitin-activating enzyme]-L-cysteine + [E2 ubiquitin-conjugating enzyme]-L-cysteine = [E1 ubiquitin-activating enzyme]-L-cysteine + S-ubiquitinyl-[E2 ubiquitin-conjugating enzyme]-L-cysteine.
  Evidence for the pathway: by sequence model
Member: Protein UNUSUAL FLORAL ORGANS, gene UFO (At1g30950), UniProt Q39090
  Location: Nucleus
  Function: Component of SCF(ASK-cullin-F-box) E3 ubiquitin ligase complexes, which may mediate the ubiquitination and subsequent proteasomal degradation of target proteins (By similarity). Considered as a meristem identity factor required for normal growth of the young floral meristem. Acts together with LEAFY to positively regulate the B class floral homeotic genes APETALA3 and PISTILLATA. In this way, operates as a region-specific regulator for petal and stamen development. Alternatively, may play a role as a negative regulator of the C class floral homeotic genes. Interacts together with the SKP1-like protein ASK1 to form a ubiquitin E3 ligase complex and could indirectly promote the ubiquitination and degradation of specific proteins controlling the floral primordia development like repressors of B class floral homeotic genes.
Member: E3 ubiquitin-protein ligase UPL1, gene UPL1 (At1g55860), UniProt Q8GY23, EC 2.3.2.26
  S-ubiquitinyl-[E2 ubiquitin-conjugating enzyme]-L-cysteine + [acceptor protein]-L-lysine = [E2 ubiquitin-conjugating enzyme]-L-cysteine + N(6)-ubiquitinyl-[acceptor protein]-L-lysine.
Member: E3 ubiquitin-protein ligase UPL2, gene UPL2 (At1g70320), UniProt Q8H0T4, EC 2.3.2.26
  S-ubiquitinyl-[E2 ubiquitin-conjugating enzyme]-L-cysteine + [acceptor protein]-L-lysine = [E2 ubiquitin-conjugating enzyme]-L-cysteine + N(6)-ubiquitinyl-[acceptor protein]-L-lysine.
Member: E3 ubiquitin-protein ligase UPL3, gene UPL3 (At4g38600/At4g38610), UniProt Q6WWW4, EC 2.3.2.26
  S-ubiquitinyl-[E2 ubiquitin-conjugating enzyme]-L-cysteine + [acceptor protein]-L-lysine = [E2 ubiquitin-conjugating enzyme]-L-cysteine + N(6)-ubiquitinyl-[acceptor protein]-L-lysine.
Member: E3 ubiquitin-protein ligase UPL4, gene UPL4 (At5g02880), UniProt Q9LYZ7, EC 2.3.2.26
  S-ubiquitinyl-[E2 ubiquitin-conjugating enzyme]-L-cysteine + [acceptor protein]-L-lysine = [E2 ubiquitin-conjugating enzyme]-L-cysteine + N(6)-ubiquitinyl-[acceptor protein]-L-lysine.
Member: E3 ubiquitin-protein ligase UPL5, gene UPL5 (At4g12570), UniProt Q9SU29, EC 2.3.2.26
  S-ubiquitinyl-[E2 ubiquitin-conjugating enzyme]-L-cysteine + [acceptor protein]-L-lysine = [E2 ubiquitin-conjugating enzyme]-L-cysteine + N(6)-ubiquitinyl-[acceptor protein]-L-lysine.
  Location: Cytoplasm
Member: E3 ubiquitin-protein ligase UPL6, gene UPL6 (At3g17205), UniProt Q8RWB8, EC 2.3.2.26
  S-ubiquitinyl-[E2 ubiquitin-conjugating enzyme]-L-cysteine + [acceptor protein]-L-lysine = [E2 ubiquitin-conjugating enzyme]-L-cysteine + N(6)-ubiquitinyl-[acceptor protein]-L-lysine.
  Function: Probable E3 ubiquitin-protein ligase which mediates ubiquitination and subsequent proteasomal degradation of target proteins.
Member: E3 ubiquitin-protein ligase UPL7, gene UPL7 (At3g53090), UniProt Q9SCQ2, EC 2.3.2.26
  S-ubiquitinyl-[E2 ubiquitin-conjugating enzyme]-L-cysteine + [acceptor protein]-L-lysine = [E2 ubiquitin-conjugating enzyme]-L-cysteine + N(6)-ubiquitinyl-[acceptor protein]-L-lysine.
  Function: Probable E3 ubiquitin-protein ligase which mediates ubiquitination and subsequent proteasomal degradation of target proteins.
Member: Putative E3 ubiquitin-protein ligase XBAT31, gene XBAT31 (At2g28840), UniProt Q94B55, EC 2.3.2.27
  S-ubiquitinyl-[E2 ubiquitin-conjugating enzyme]-L-cysteine + [acceptor protein]-L-lysine = [E2 ubiquitin-conjugating enzyme]-L-cysteine + N(6)-ubiquitinyl-[acceptor protein]-L-lysine.
Member: E3 ubiquitin-protein ligase XBAT32, gene XBAT32 (At5g57740), UniProt Q6NLQ8, EC 2.3.2.27
  S-ubiquitinyl-[E2 ubiquitin-conjugating enzyme]-L-cysteine + [acceptor protein]-L-lysine = [E2 ubiquitin-conjugating enzyme]-L-cysteine + N(6)-ubiquitinyl-[acceptor protein]-L-lysine.

Pathway: protein ubiquitination (protein modification) in Arabidopsis thaliana (Mouse-ear cress). (part 6 of 7)
